Curated chemical-gene interactions, Comparative Toxicogenomics Database
Organism: Homo sapiens

The compound results in increased expression of mRNA:
- NFE2L2 (PMID 26862668)

Interactions in context:
- COMT protein results in increased methylation of the compound (PMID 11160877)

Compound: 4-methylcatechol (MeSH C018599)
